The partial lignin biosynthesis pathway that differentially expressed genes involved
Wheat straw increases the defense response and resistance of watermelon monoculture to Fusarium wilt. Lili Tang, et al. BMC Plant Biol. 2019;19:551. PMC6907359, Fig. 9

The partial lignin biosynthesis pathway that differentially expressed genes involved. CK, without adding wheat straw; T1, addition of 1% wheat straw; T2, addition of 2% wheat straw
